8-O-methylfusarubinaldehyde (cpd35191) in ModelSEED biochemistry

formula C16H16O5, charge 0, mass 288.299; SMILES COc1cc(OC)c2c(O)c(C=O)c(CC(C)=O)cc2c1; InChIKey AGABHJGVAITCLH-UHFFFAOYSA-N

MetaCyc CPD-18182

Formed in:
- S-Adenosyl-L-methionine + fusarubinaldehyde <=> S-Adenosyl-homocysteine + H+ + 8-O-methylfusarubinaldehyde (rxn42274)
Consumed in:
- NADPH + O2 + H+ + 8-O-methylfusarubinaldehyde => H2O + NADP + 8-O-methyl-5-hydroxy-fusarubinaldehyde (rxn47714)
- 8-O-methylfusarubinaldehyde => 8-O-methyl-13-carboxynorjavanicin (rxn48003)